Pathway figure: Anti-cancer signalling pathways modulated by curcumin, gingerol, and shogaol in cervical cancer cells
Paper: Current evidence and future direction on evaluating the anticancer effects of curcumin, gingerols, and shogaols in cervical cancer: A systematic review. Unwaniah Abdull Rahim, et al. PLoS One. 2024;19(11). PMC11584093, F4
Possible Homo sapiens genes, matched automatically to the figure's text: CTNNB1, BAX, EGFR

Caption: (1) Curcumin inhibits cell proliferation via inhibition of the WNT/β-catenin pathway. β-catenin causes overexpression of CDK 4/6 that are involved in the cell cycle. (2) Curcumin, gingerol, and shogaol induce the p53/p21 signalling pathway by promoting stability and restoration of p53 tumour suppressor activity, therefore decreasing cell proliferation. The restoration of p53 inhibits oncogene E6 from ubiquitination of the p53 protein (3) Curcumin, gingerol, and shogaol target MAPK/ERK pathways by upregulation of JNK and downregulation of ERK proteins leading to apoptosis. (4) Curcumin, gingerol, and shogaol promote intrinsic apoptotic pathways by upregulation of pro-apoptotic protein expression, including BAX, caspase-3, caspase-9, and cleaved PARP, while downregulates anti-apoptotic protein BCL2 and BCL-XL. 10-gingerol promotes extrinsic apoptotic pathway by modulating death receptor protein DR4/DR5. (5) Curcumin, gingerol, and shogaol suppress the PI3K/AKT/mTOR pathway. (6) Curcumin, gingerol, and shogaol reduced cell inflammation by impairing the NF-kB signalling pathway, leading to downregulation of COX-2
